MNXR162037: Phospholipid: diacylglycerol acyltransferase (16:0/14:0/16:0)

Reaction: 1,2-Diacyl-sn-glycerol(16:0/14:0) (MNXM1091510) + Phosphatidylethanolamine(16:1(9Z)/16:0) (MNXM1093856) = Triacylglycerol (16:0/14:0/16:0) (MNXM1094172) + a 1-acyl-sn-glycero-3-phosphoethanolamine (n-C16:1) (MNXM6601)
Not balanced or not checked.
Compounds:
- 1,2-Diacyl-sn-glycerol(16:0/14:0) (MNXM1091510; biggM:12dgr160140)
- Phosphatidylethanolamine(16:1(9Z)/16:0) (MNXM1093856; biggM:pe1619Z160)
- Triacylglycerol (16:0/14:0/16:0) (MNXM1094172; biggM:tag160140160)
- a 1-acyl-sn-glycero-3-phosphoethanolamine (n-C16:1) (MNXM6601; metacycM:CPD0-2151), C21H42NO7P, charge 0, SMILES CCCCCCCCC=CCCCCCC(=O)OC[C@@H](O)COP(=O)([O-])OCC[NH3+]

The same reaction in each source database:
- BiGG PLDAGAT_PALM_MYRS_PALM_PE_11_c (Phospholipid: diacylglycerol acyltransferase (16:0/14:0/16:0)): 1-Acyl-sn-glycero-3-phosphoethanolamine (n-C16:1) + Triacylglycerol (16:0/14:0/16:0) = 1,2-Diacyl-sn-glycerol(16:0/14:0) + Phosphatidylethanolamine(16:1(9Z)/16:0)
